Pathway: acetyl-CoA biosynthesis
Organism: Mycobacterium sp. (strain MCS)

Class: Metabolic intermediate biosynthesis

Sub-pathway: acetyl-CoA from acetate
Step 1 of 2: Acetate kinase, gene ackA (Mmcs_0538), UniProt Q1BEM5, EC 2.7.2.1
  acetate + ATP = acetyl phosphate + ADP [RHEA:11352]
  Cofactors: Mg(2+), Mn(2+)
  Location: Cytoplasm
  Function: Catalyzes the formation of acetyl phosphate from acetate and ATP. Can also catalyze the reverse reaction.
  Evidence for the pathway: by sequence model
